MNXR199211: 3-oxo-5beta-steroid:NADP+ 4,5-oxidoreductase

Reaction: H(+) + 3-Oxo-Delta4-steroid + NADPH = NADP(+) + 3-Oxo-5beta-steroid
Mass and charge balanced.
Compounds:
- H(+) (MNXM1; mnx:PROTON), H, charge 1, SMILES [H+]
- 3-Oxo-Delta4-steroid (MNXM735200; keggC:C00619), C19H28O, charge 0, SMILES CC12CCCC1C1CCC3=CC(=O)CCC3(C)C1CC2
- NADPH (MNXM738702; chebi:57783), C21H26N7O17P3, charge -4, SMILES NC(=O)C1=CN([C@@H]2O[C@H](COP(=O)([O-])OP(=O)([O-])OC[C@H]3O[C@@H](N4C=NC5=C4N=CN=C5N)[C@H](OP(=O)([O-])[O-])[C@@H]3O)[C@@H](O)[C@H]2O)C=CC1
- NADP(+) (MNXM5; chebi:58349), C21H25N7O17P3, charge -3, SMILES NC(=O)C1=CC=C[N+]([C@@H]2O[C@H](COP(=O)([O-])OP(=O)([O-])OC[C@H]3O[C@@H](N4C=NC5=C4N=CN=C5N)[C@H](OP(=O)([O-])[O-])[C@@H]3O)[C@@H](O)[C@H]2O)=C1
- 3-Oxo-5beta-steroid (MNXM725953; keggC:C02797), C19H30O, charge 0, SMILES CC12CCCC1C1CC[C@@H]3CC(=O)CCC3(C)C1CC2
EC numbers: 1.3.1.3 (Delta(4)-3-oxosteroid 5beta-reductase)

The same reaction in each source database:
- KEGG R13168 (3-oxo-5beta-steroid:NADP+ 4,5-oxidoreductase): 3-Oxo-5beta-steroid + NADP+ <=> 3-Oxo-Delta4-steroid + NADPH + H+
